Konduru2020 - Genome-scale metabolic reconstruction and in silico analysis of rice leaf blight pathogen, Xanthomonas oryzae (BioModels MODEL1912100001): Fatty acid biosynthesis
Organism: Xanthomonas oryzae
91 reactions and 18 genes.

1. Fatty-acid-CoA ligase (octanoate transport via vectoral Co-A coupling), EC 6.2.1.3
   ATP + CoA + octanoate (n-C8:0) <=> AMP + Octanoyl-CoA (n-C8:0CoA) + Diphosphate  (cytosol or cell or cytosol)
   Genes: XOO2868

2. Acetyl-CoA C-acyltransferase (octanoyl-CoA) (r), EC 2.3.1.16
   Acetyl-CoA + Octanoyl-CoA (n-C8:0CoA) <=> 3-Oxodecanoyl-CoA + CoA  (cytosol or cell or cytosol)
   Genes: XOO2538

3. 3-hydroxyacyl-CoA dehydrogenase (3-oxodecanoyl-CoA), EC 1.1.1.35
   3-Oxodecanoyl-CoA + H+ + NADH <=> (S)-3-Hydroxydecanoyl-CoA + NAD+  (cytosol or cell or cytosol)
   Genes: XOO1848 or XOO2537

4. 3-hydroxyacyl-CoA dehydratase (3-hydroxydecanoyl-CoA), EC 4.2.1.17
   (S)-3-Hydroxydecanoyl-CoA <=> trans-Dec-2-enoyl-CoA + H2O  (cytosol or cell or cytosol)
   Genes: XOO1848 or XOO2452

5. Acyl-CoA dehydrogenase (decanoyl-CoA), EC 1.3.99.-
   Decanoyl-CoA (n-C10:0CoA) + FAD <=> trans-Dec-2-enoyl-CoA + FADH2  (cytosol or cell or cytosol)
   Genes: XOO1843

6. Acyl-CoA dehydrogenase (octanoyl-CoA), EC 1.3.99.-
   FAD + Octanoyl-CoA (n-C8:0CoA) <=> FADH2 + trans-Oct-2-enoyl-CoA  (cytosol or cell or cytosol)
   Genes: XOO1843

7. 3-hydroxyacyl-CoA dehydratase (3-hydroxyoctanoyl-CoA), EC 4.2.1.17
   (S)-3-Hydroxyoctanoyl-CoA <=> H2O + trans-Oct-2-enoyl-CoA  (cytosol or cell or cytosol)
   Genes: XOO1848 or XOO2452

8. Acyl-CoA dehydrogenase (butanoyl-CoA), EC 1.3.99.-
   Butanoyl-CoA + FAD <=> Crotonoyl-CoA + FADH2  (cytosol or cell or cytosol)
   Genes: XOO1843

9. 3-hydroxyacyl-CoA dehydratase (3-hydroxybutanoyl-CoA), EC 4.2.1.17
   (S)-3-Hydroxybutanoyl-CoA <=> Crotonoyl-CoA + H2O  (cytosol or cell or cytosol)
   Genes: XOO1848 or XOO2452

10. Acyl-CoA dehydrogenase (hexanoyl-CoA), EC 1.3.99.-
   FAD + Hexanoyl-CoA (n-C6:0CoA) <=> FADH2 + trans-Hex-2-enoyl-CoA  (cytosol or cell or cytosol)
   Genes: XOO1843

11. 3-hydroxyacyl-CoA dehydratase (3-hydroxyhexanoyl-CoA), EC 4.2.1.17
   (S)-3-Hydroxyhexanoyl-CoA <=> H2O + trans-Hex-2-enoyl-CoA  (cytosol or cell or cytosol)
   Genes: XOO1848 or XOO2452

12. Acetyl-CoA acyltransferase (hexadecanoyl-CoA), (r), EC 2.3.1.16
   3-Oxooctadecanoyl-CoA + CoA <=> Acetyl-CoA + Palmitoyl-CoA (n-C16:0CoA)  (cytosol or cell or cytosol)
   Genes: XOO2538

13. ACCase, EC 6.4.1.2
   Acetyl-CoA + ATP + Bicarbonate => ADP + H+ + Malonyl-CoA + Phosphate  (cytosol or cell or cytosol)
   Genes: XOO0556 and XOO1961 and XOO3250

14. Malonyl-CoA-ACP transacylase, EC 2.3.1.39
   acyl carrier protein + Malonyl-CoA <=> CoA + Malonyl-[acyl-carrier protein]  (cytosol or cell or cytosol)
   Genes: XOO0880

15. Beta-ketoacyl-ACP synthase (2), EC 2.3.1.41
   Acetyl-CoA + H+ + Malonyl-[acyl-carrier protein] => Acetoacetyl-ACP + CO2 + CoA  (cytosol or cell or cytosol)
   Genes: XOO0463 or XOO0761

16. 3-oxoacyl-[acyl-carrier-protein] reductase (n-C4:0), EC 1.1.1.100
   Acetoacetyl-ACP + H+ + NADPH <=> (3R)-3-Hydroxyacyl-[acyl-carrier protein] + NADP+  (cytosol or cell or cytosol)
   Genes: XOO0234 or XOO0459 or XOO0881

17. 3-hydroxyacyl-[acyl-carrier-protein] dehydratase (n-C4:0), EC 4.2.1.59
   (3R)-3-Hydroxyacyl-[acyl-carrier protein] => But-2-enoyl-[acyl-carrier protein] + H2O  (cytosol or cell or cytosol)
   Genes: XOO0762 or XOO1966

18. Enoyl-[acyl-carrier-protein] reductase (NADH) (n-C4:0), EC 1.3.1.9
   But-2-enoyl-[acyl-carrier protein] + H+ + NADH => Butyryl-ACP (n-C4:0ACP) + NAD+  (cytosol or cell or cytosol)

19. 3-oxoacyl-[acyl-carrier-protein] synthase (n-C6:0), EC 2.3.1.41
   Butyryl-ACP (n-C4:0ACP) + H+ + Malonyl-[acyl-carrier protein] => 3-Oxohexanoyl-[acyl-carrier protein] + acyl carrier protein + CO2  (cytosol or cell or cytosol)
   Genes: XOO0463 or XOO0761

20. 3-oxoacyl-[acyl-carrier-protein] reductase (n-C6:0), EC 1.1.1.100
   3-Oxohexanoyl-[acyl-carrier protein] + H+ + NADPH <=> (R)-3-Hydroxyhexanoyl-[acyl-carrier protein] + NADP+  (cytosol or cell or cytosol)
   Genes: XOO0234 or XOO0459 or XOO0881

21. 3-hydroxyacyl-[acyl-carrier-protein] dehydratase (n-C6:0), EC 4.2.1.59
   (R)-3-Hydroxyhexanoyl-[acyl-carrier protein] => H2O + trans-Hex-2-enoyl-[acyl-carrier protein]  (cytosol or cell or cytosol)
   Genes: XOO0762 or XOO1966

22. Enoyl-[acyl-carrier-protein] reductase (NADH) (n-C6:0), EC 1.3.1.9
   H+ + NADH + trans-Hex-2-enoyl-[acyl-carrier protein] => Hexanoyl-ACP (n-C6:0ACP) + NAD+  (cytosol or cell or cytosol)

23. 3-oxoacyl-[acyl-carrier-protein] synthase (n-C8:0), EC 2.3.1.41
   H+ + Hexanoyl-ACP (n-C6:0ACP) + Malonyl-[acyl-carrier protein] => 3-Oxooctanoyl-[acyl-carrier protein] + acyl carrier protein + CO2  (cytosol or cell or cytosol)
   Genes: XOO0463 or XOO0761

24. 3-oxoacyl-[acyl-carrier-protein] reductase (n-C8:0), EC 1.1.1.100
   3-Oxooctanoyl-[acyl-carrier protein] + H+ + NADPH <=> (R)-3-Hydroxyoctanoyl-[acyl-carrier protein] + NADP+  (cytosol or cell or cytosol)
   Genes: XOO0234 or XOO0459 or XOO0881

25. 3-hydroxyacyl-[acyl-carrier-protein] dehydratase (n-C8:0), EC 4.2.1.59
   (R)-3-Hydroxyoctanoyl-[acyl-carrier protein] => H2O + trans-Oct-2-enoyl-[acyl-carrier protein]  (cytosol or cell or cytosol)
   Genes: XOO0762 or XOO1966

26. Enoyl-[acyl-carrier-protein] reductase (NADH) (n-C8:0), EC 1.3.1.9
   H+ + NADH + trans-Oct-2-enoyl-[acyl-carrier protein] => NAD+ + Octanoyl-ACP (n-C8:0ACP)  (cytosol or cell or cytosol)

27. 3-oxoacyl-[acyl-carrier-protein] synthase (n-C10:0), EC 2.3.1.41
   H+ + Malonyl-[acyl-carrier protein] + Octanoyl-ACP (n-C8:0ACP) => 3-Oxodecanoyl-[acyl-carrier protein] + acyl carrier protein + CO2  (cytosol or cell or cytosol)
   Genes: XOO0463 or XOO0761

28. 3-oxoacyl-[acyl-carrier-protein] reductase (n-C10:0), EC 1.1.1.100
   3-Oxodecanoyl-[acyl-carrier protein] + H+ + NADPH <=> (R)-3-Hydroxydecanoyl-[acyl-carrier protein] + NADP+  (cytosol or cell or cytosol)
   Genes: XOO0234 or XOO0459 or XOO0881

29. 3-hydroxyacyl-[acyl-carrier-protein] dehydratase (n-C10:0), EC 4.2.1.59
   (R)-3-Hydroxydecanoyl-[acyl-carrier protein] => H2O + trans-Dec-2-enoyl-[acyl-carrier protein]  (cytosol or cell or cytosol)
   Genes: XOO0762 or XOO1966

30. Enoyl-[acyl-carrier-protein] reductase (NADH) (n-C10:0), EC 1.3.1.9
   H+ + NADH + trans-Dec-2-enoyl-[acyl-carrier protein] => Decanoyl-ACP (n-C10:0ACP) + NAD+  (cytosol or cell or cytosol)

31. 3-oxoacyl-[acyl-carrier-protein] synthase (n-C12:0), EC 2.3.1.41
   Decanoyl-ACP (n-C10:0ACP) + H+ + Malonyl-[acyl-carrier protein] => 3-Oxododecanoyl-[acyl-carrier protein] + acyl carrier protein + CO2  (cytosol or cell or cytosol)
   Genes: XOO0463 or XOO0761

32. 3-oxoacyl-[acyl-carrier-protein] reductase (n-C12:0), EC 1.1.1.100
   3-Oxododecanoyl-[acyl-carrier protein] + H+ + NADPH <=> (R)-3-Hydroxydodecanoyl-[acyl-carrier protein] + NADP+  (cytosol or cell or cytosol)
   Genes: XOO0234 or XOO0459 or XOO0881

33. 3-hydroxyacyl-[acyl-carrier-protein] dehydratase (n-C12:0), EC 4.2.1.59
   (R)-3-Hydroxydodecanoyl-[acyl-carrier protein] => H2O + trans-Dodec-2-enoyl-[acyl-carrier protein]  (cytosol or cell or cytosol)
   Genes: XOO0762 or XOO1966

34. Enoyl-[acyl-carrier-protein] reductase (NADH) (n-C12:0), EC 1.3.1.9
   H+ + NADH + trans-Dodec-2-enoyl-[acyl-carrier protein] => Dodecanoyl-ACP (n-C12:0ACP) + NAD+  (cytosol or cell or cytosol)

35. 3-oxoacyl-[acyl-carrier-protein] synthase (n-C14:0), EC 2.3.1.41
   Dodecanoyl-ACP (n-C12:0ACP) + H+ + Malonyl-[acyl-carrier protein] => 3-Oxotetradecanoyl-[acyl-carrier protein] + acyl carrier protein + CO2  (cytosol or cell or cytosol)
   Genes: XOO0463 or XOO0761

36. 3-oxoacyl-[acyl-carrier-protein] reductase (n-C14:0), EC 1.1.1.100
   3-Oxotetradecanoyl-[acyl-carrier protein] + H+ + NADPH <=> (R)-3-Hydroxytetradecanoyl-[acyl-carrier protein] + NADP+  (cytosol or cell or cytosol)
   Genes: XOO0234 or XOO0459 or XOO0881

37. 3-hydroxyacyl-[acyl-carrier-protein] dehydratase (n-C14:0), EC 4.2.1.59
   (R)-3-Hydroxytetradecanoyl-[acyl-carrier protein] => H2O + trans-Tetradec-2-enoyl-[acyl-carrier protein]  (cytosol or cell or cytosol)
   Genes: XOO0762 or XOO1966

38. Enoyl-[acyl-carrier-protein] reductase (NADH) (n-C14:0), EC 1.3.1.9
   H+ + NADH + trans-Tetradec-2-enoyl-[acyl-carrier protein] => Myristoyl-ACP (n-C14:0ACP) + NAD+  (cytosol or cell or cytosol)

39. 3-oxoacyl-[acyl-carrier-protein] synthase (n-C16:0), EC 2.3.1.41
   H+ + Malonyl-[acyl-carrier protein] + Myristoyl-ACP (n-C14:0ACP) => 3-Oxohexadecanoyl-[acyl-carrier protein] + acyl carrier protein + CO2  (cytosol or cell or cytosol)
   Genes: XOO0463 or XOO0761

40. 3-oxoacyl-[acyl-carrier-protein] reductase (n-C16:0), EC 1.1.1.100
   3-Oxohexadecanoyl-[acyl-carrier protein] + H+ + NADPH <=> R-3-hydroxypalmitoyl-[acyl-carrier protein] + NADP+  (cytosol or cell or cytosol)
   Genes: XOO0234 or XOO0459 or XOO0881

41. 3-hydroxyacyl-[acyl-carrier-protein] dehydratase (n-C16:0), EC 4.2.1.59
   R-3-hydroxypalmitoyl-[acyl-carrier protein] => H2O + trans-Hexadec-2-enoyl-[acyl-carrier protein]  (cytosol or cell or cytosol)
   Genes: XOO0762 or XOO1966

42. Enoyl-[acyl-carrier-protein] reductase (NADH) (n-C16:0), EC 1.3.1.9
   H+ + NADH + trans-Hexadec-2-enoyl-[acyl-carrier protein] => NAD+ + Palmitoyl-ACP (n-C16:0ACP)  (cytosol or cell or cytosol)

43. 3-oxoacyl-[acyl-carrier-protein] synthase (n-C18:0), EC 2.3.1.41
   H+ + Malonyl-[acyl-carrier protein] + Palmitoyl-ACP (n-C16:0ACP) => 3-Oxooctadecanoyl-[acyl-carrier protein] + acyl carrier protein + CO2  (cytosol or cell or cytosol)
   Genes: XOO0463 or XOO0761

44. 3-oxoacyl-[acyl-carrier-protein] reductase (n-C18:0), EC 1.1.1.100
   3-Oxooctadecanoyl-[acyl-carrier protein] + H+ + NADPH <=> (R)-3-Hydroxyoctadecanoyl-[acyl-carrier protein] + NADP+  (cytosol or cell or cytosol)
   Genes: XOO0234 or XOO0459 or XOO0881

45. 3-hydroxyacyl-[acyl-carrier-protein] dehydratase (n-C18:0), EC 4.2.1.59
   (R)-3-Hydroxyoctadecanoyl-[acyl-carrier protein] => H2O + trans-octadec-2-enoyl-[acyl-carrier protein]  (cytosol or cell or cytosol)
   Genes: XOO0762 or XOO1966

46. Enoyl-[acyl-carrier-protein] reductase (NADH) (n-C18:0), EC 1.3.1.9
   H+ + NADH + trans-octadec-2-enoyl-[acyl-carrier protein] => NAD+ + Octadecanoyl-ACP (n-C18:0ACP)  (cytosol or cell or cytosol)

47. Enoyl-[acyl-carrier-protein] reductase (NADPH) (n-C18:0), EC 1.3.1.10
   H+ + NADPH + trans-octadec-2-enoyl-[acyl-carrier protein] => NADP+ + Octadecanoyl-ACP (n-C18:0ACP)  (cytosol or cell or cytosol)

48. Enoyl-[acyl-carrier-protein] reductase (NADPH) (n-C16:0), EC 1.3.1.10
   H+ + NADPH + trans-Hexadec-2-enoyl-[acyl-carrier protein] => NADP+ + Palmitoyl-ACP (n-C16:0ACP)  (cytosol or cell or cytosol)

49. Enoyl-[acyl-carrier-protein] reductase (NADPH) (n-C14:0), EC 1.3.1.10
   H+ + NADPH + trans-Tetradec-2-enoyl-[acyl-carrier protein] => Myristoyl-ACP (n-C14:0ACP) + NADP+  (cytosol or cell or cytosol)

50. Enoyl-[acyl-carrier-protein] reductase (NADPH) (n-C12:0), EC 1.3.1.10
   H+ + NADPH + trans-Dodec-2-enoyl-[acyl-carrier protein] => Dodecanoyl-ACP (n-C12:0ACP) + NADP+  (cytosol or cell or cytosol)

51. Enoyl-[acyl-carrier-protein] reductase (NADPH) (n-C10:0), EC 1.3.1.10
   H+ + NADPH + trans-Dec-2-enoyl-[acyl-carrier protein] => Decanoyl-ACP (n-C10:0ACP) + NADP+  (cytosol or cell or cytosol)

52. Enoyl-[acyl-carrier-protein] reductase (NADPH) (n-C8:0), EC 1.3.1.10
   H+ + NADPH + trans-Oct-2-enoyl-[acyl-carrier protein] => NADP+ + Octanoyl-ACP (n-C8:0ACP)  (cytosol or cell or cytosol)

53. Enoyl-[acyl-carrier-protein] reductase (NADPH) (n-C6:0), EC 1.3.1.10
   H+ + NADPH + trans-Hex-2-enoyl-[acyl-carrier protein] => Hexanoyl-ACP (n-C6:0ACP) + NADP+  (cytosol or cell or cytosol)

54. Enoyl-[acyl-carrier-protein] reductase (NADPH) (n-C4:0), EC 1.3.1.10
   But-2-enoyl-[acyl-carrier protein] + H+ + NADPH => Butyryl-ACP (n-C4:0ACP) + NADP+  (cytosol or cell or cytosol)

55. 121FATBIO
   Acetoacetyl-ACP + 13 H+ + 4 Malonyl-[acyl-carrier protein] + 9 NADPH => 4 acyl carrier protein + cis-dodec-5-enoyl-[acyl-carrier protein] (n-C12:1) + 4 CO2 + 5 H2O + 9 NADP+  (cytosol or cell or cytosol)

56. 3-oxoacyl-[acyl-carrier-protein] synthase (n-C14:1), EC 2.3.1.41
   cis-dodec-5-enoyl-[acyl-carrier protein] (n-C12:1) + H+ + Malonyl-[acyl-carrier protein] => 3-oxo-cis-myristol-7-eoyl-[acyl-carrier protein] + acyl carrier protein + CO2  (cytosol or cell or cytosol)
   Genes: XOO0463 or XOO0761

57. 3-oxoacyl-[acyl-carrier-protein] reductase (n-C14:1), EC 1.1.1.100
   3-oxo-cis-myristol-7-eoyl-[acyl-carrier protein] + H+ + NADPH => (R)-3-hydroxy-cis-myristol-7-eoyl-[acyl-carrier protein] + NADP+  (cytosol or cell or cytosol)
   Genes: XOO0234 or XOO0459 or XOO0881

58. 3-hydroxyacyl-[acyl-carrier-protein] dehydratase (n-C14:1), EC 4.2.1.59
   (R)-3-hydroxy-cis-myristol-7-eoyl-[acyl-carrier protein] => H2O + trans-3-cis-7-myristoleoyl-[acyl-carrier protein]  (cytosol or cell or cytosol)
   Genes: XOO0762 or XOO1966

59. Enoyl-[acyl-carrier-protein] reductase (NADH) (n-C14:1), EC 1.3.1.9
   H+ + NADH + trans-3-cis-7-myristoleoyl-[acyl-carrier protein] => NAD+ + cis-tetradec-7-enoyl-[acyl-carrier protein] (n-C14:1)  (cytosol or cell or cytosol)

60. 3-oxoacyl-[acyl-carrier-protein] synthase (n-C16:1), EC 2.3.1.41
   H+ + Malonyl-[acyl-carrier protein] + cis-tetradec-7-enoyl-[acyl-carrier protein] (n-C14:1) => 3-oxo-cis-palm-9-eoyl-[acyl-carrier protein] + acyl carrier protein + CO2  (cytosol or cell or cytosol)
   Genes: XOO0463 or XOO0761

61. 3-oxoacyl-[acyl-carrier-protein] reductase (n-C16:1), EC 1.1.1.100
   3-oxo-cis-palm-9-eoyl-[acyl-carrier protein] + H+ + NADPH => (R)-3-hydroxy-cis-palm-9-eoyl-[acyl-carrier protein] + NADP+  (cytosol or cell or cytosol)
   Genes: XOO0234 or XOO0459 or XOO0881

62. 3-hydroxyacyl-[acyl-carrier-protein] dehydratase (n-C16:1), EC 4.2.1.59
   (R)-3-hydroxy-cis-palm-9-eoyl-[acyl-carrier protein] => H2O + trans-3-cis-9-palmitoleoyl-[acyl-carrier protein]  (cytosol or cell or cytosol)
   Genes: XOO0762 or XOO1966

63. Enoyl-[acyl-carrier-protein] reductase (NADH) (n-C16:1), EC 1.3.1.9
   H+ + NADH + trans-3-cis-9-palmitoleoyl-[acyl-carrier protein] => cis-hexadec-9-enoyl-[acyl-carrier protein] (n-C16:1) + NAD+  (cytosol or cell or cytosol)

64. 3-oxoacyl-[acyl-carrier-protein] synthase (n-C18:1), EC 2.3.1.41
   H+ + cis-hexadec-9-enoyl-[acyl-carrier protein] (n-C16:1) + Malonyl-[acyl-carrier protein] => 3-oxo-cis-vacc-11-enoyl-[acyl-carrier protein] + acyl carrier protein + CO2  (cytosol or cell or cytosol)
   Genes: XOO0463 or XOO0761

65. 3-oxoacyl-[acyl-carrier-protein] reductase (n-C18:1), EC 1.1.1.100
   3-oxo-cis-vacc-11-enoyl-[acyl-carrier protein] + H+ + NADPH => (R)-3-hydroxy-cis-vacc-11-enoyl-[acyl-carrier protein] + NADP+  (cytosol or cell or cytosol)
   Genes: XOO0234 or XOO0459 or XOO0881

66. 3-hydroxyacyl-[acyl-carrier-protein] dehydratase (n-C18:1), EC 4.2.1.59
   (R)-3-hydroxy-cis-vacc-11-enoyl-[acyl-carrier protein] => H2O + trans-3-cis-11-vacceoyl-[acyl-carrier protein]  (cytosol or cell or cytosol)
   Genes: XOO0762 or XOO1966

67. Enoyl-[acyl-carrier-protein] reductase (NADH) (n-C18:1), EC 1.3.1.9
   H+ + NADH + trans-3-cis-11-vacceoyl-[acyl-carrier protein] => NAD+ + cis-octadec-11-enoyl-[acyl-carrier protein] (n-C18:1)  (cytosol or cell or cytosol)

68. Enoyl-[acyl-carrier-protein] reductase (NADPH) (n-C18:1), EC 1.3.1.10
   H+ + NADPH + trans-3-cis-11-vacceoyl-[acyl-carrier protein] => NADP+ + cis-octadec-11-enoyl-[acyl-carrier protein] (n-C18:1)  (cytosol or cell or cytosol)

69. Enoyl-[acyl-carrier-protein] reductase (NADPH) (n-C16:1), EC 1.3.1.10
   H+ + NADPH + trans-3-cis-9-palmitoleoyl-[acyl-carrier protein] => cis-hexadec-9-enoyl-[acyl-carrier protein] (n-C16:1) + NADP+  (cytosol or cell or cytosol)

70. Enoyl-[acyl-carrier-protein] reductase (NADPH) (n-C14:1), EC 1.3.1.10
   H+ + NADPH + trans-3-cis-7-myristoleoyl-[acyl-carrier protein] => NADP+ + cis-tetradec-7-enoyl-[acyl-carrier protein] (n-C14:1)  (cytosol or cell or cytosol)

71. Acetyl-CoA C-acyltransferase (butanoyl-CoA) (r), EC 2.3.1.16
   Acetyl-CoA + Butanoyl-CoA <=> 3-Oxohexanoyl-CoA + CoA  (cytosol or cell or cytosol)
   Genes: XOO2538

72. 3-hydroxyacyl-CoA dehydrogenase (3-oxohexanoyl-CoA), EC 1.1.1.35
   3-Oxohexanoyl-CoA + H+ + NADH <=> (S)-3-Hydroxyhexanoyl-CoA + NAD+  (cytosol or cell or cytosol)
   Genes: XOO1848 or XOO2537

73. Acetyl-CoA C-acyltransferase (dodecanoyl-CoA) (r), EC 2.3.1.16
   Acetyl-CoA + Dodecanoyl-CoA (n-C12:0CoA) <=> 3-Oxotetradecanoyl-CoA + CoA  (cytosol or cell or cytosol)
   Genes: XOO2538

74. 3-hydroxyacyl-CoA dehydrogenase (3-oxotetradecanoyl-CoA), EC 1.1.1.35
   3-Oxotetradecanoyl-CoA + H+ + NADH <=> (S)-3-Hydroxytetradecanoyl-CoA + NAD+  (cytosol or cell or cytosol)
   Genes: XOO1848 or XOO2537

75. 3-hydroxyacyl-CoA dehydratase (3-hydroxytetradecanoyl-CoA), EC 4.2.1.17
   (S)-3-Hydroxytetradecanoyl-CoA <=> H2O + trans-Tetradec-2-enoyl-CoA  (cytosol or cell or cytosol)
   Genes: XOO1848 or XOO2452

76. Acyl-CoA dehydrogenase (tetradecanoyl-CoA), EC 1.3.99.-
   FAD + Tetradecanoyl-CoA (n-C14:0CoA) <=> FADH2 + trans-Tetradec-2-enoyl-CoA  (cytosol or cell or cytosol)
   Genes: XOO1843

77. Acetyl-CoA C-acyltransferase (tetradecanoyl-CoA) (r), EC 2.3.1.16
   Acetyl-CoA + Tetradecanoyl-CoA (n-C14:0CoA) <=> 3-Oxohexadecanoyl-CoA + CoA  (cytosol or cell or cytosol)
   Genes: XOO2538

78. 3-hydroxyacyl-CoA dehydrogenase (3-oxohexadecanoyl-CoA), EC 1.1.1.35
   3-Oxohexadecanoyl-CoA + H+ + NADH <=> (S)-3-Hydroxyhexadecanoyl-CoA + NAD+  (cytosol or cell or cytosol)
   Genes: XOO1848 or XOO2537

79. 3-hydroxyacyl-CoA dehydratase (3-hydroxyhexadecanoyl-CoA), EC 4.2.1.17
   (S)-3-Hydroxyhexadecanoyl-CoA <=> H2O + trans-Hexadec-2-enoyl-CoA  (cytosol or cell or cytosol)
   Genes: XOO1848 or XOO2452

80. Acyl-CoA dehydrogenase (hexadecanoyl-CoA), EC 1.3.99.-
   FAD + Palmitoyl-CoA (n-C16:0CoA) <=> FADH2 + trans-Hexadec-2-enoyl-CoA  (cytosol or cell or cytosol)
   Genes: XOO1843

81. Acetyl-CoA C-acyltransferase (decanoyl-CoA) (r), EC 2.3.1.16
   Acetyl-CoA + Decanoyl-CoA (n-C10:0CoA) <=> 3-Oxododecanoyl-CoA + CoA  (cytosol or cell or cytosol)
   Genes: XOO2538

82. 3-hydroxyacyl-CoA dehydrogenase (3-oxododecanoyl-CoA), EC 1.1.1.35
   3-Oxododecanoyl-CoA + H+ + NADH <=> (S)-3-Hydroxydodecanoyl-CoA + NAD+  (cytosol or cell or cytosol)
   Genes: XOO1848 or XOO2537

83. 3-hydroxyacyl-CoA dehydratase (3-hydroxydodecanoyl-CoA), EC 4.2.1.17
   (S)-3-Hydroxydodecanoyl-CoA <=> trans-Dodec-2-enoyl-CoA + H2O  (cytosol or cell or cytosol)
   Genes: XOO1848 or XOO2452

84. DDCDI, EC 5.3.3.8
   trans-Dodec-2-enoyl-CoA <=> 3-dodecenoyl CoA  (cytosol or cell or cytosol)
   Genes: XOO1848

85. T2ECR, EC 1.3.1.44
   trans-Dodec-2-enoyl-CoA + H+ + NADH <=> Dodecanoyl-CoA (n-C12:0CoA) + NAD+  (cytosol or cell or cytosol)
   Genes: XOO0027

86. Acyl-CoA dehydrogenase (dodecanoyl-CoA), EC 1.3.99.-
   Dodecanoyl-CoA (n-C12:0CoA) + FAD => trans-Dodec-2-enoyl-CoA + FADH2  (cytosol or cell or cytosol)
   Genes: XOO1843 Closed in the default model.

87. Acetyl-CoA C-acyltransferase (hexanoyl-CoA) (r), EC 2.3.1.16
   Acetyl-CoA + Hexanoyl-CoA (n-C6:0CoA) <=> 3-Oxooctanoyl-CoA + CoA  (cytosol or cell or cytosol)
   Genes: XOO2538

88. 3-hydroxyacyl-CoA dehydrogenase (3-oxooctanoyl-CoA), EC 1.1.1.35
   3-Oxooctanoyl-CoA + H+ + NADH <=> (S)-3-Hydroxyoctanoyl-CoA + NAD+  (cytosol or cell or cytosol)
   Genes: XOO1848 or XOO2537

89. 3-hydroxyacyl-CoA dehydrogenase (3-oxooctadecanoyl-CoA), peroxisomal, EC 1.1.1.35
   3-Oxooctadecanoyl-CoA + H+ + NADH <=> (S)-3-Hydroxyoctadecanoyl-CoA + NAD+  (cytosol or cell or cytosol)
   Genes: XOO1848 or XOO2537

90. 3-hydroxyacyl-CoA dehydratase (3-hydroxyoctadecanoyl-CoA), EC 4.2.1.17
   (S)-3-Hydroxyoctadecanoyl-CoA <=> H2O + trans-Octadec-2-enoyl-CoA  (cytosol or cell or cytosol)
   Genes: XOO1848 or XOO2452

91. ACOAD8, EC 1.3.99.-
   FAD + Stearoyl-CoA (n-C18:0CoA) <=> FADH2 + trans-Octadec-2-enoyl-CoA  (cytosol or cell or cytosol)
   Genes: XOO1843

Genes: XOO2868, XOO0556, XOO1961, XOO3250, XOO1843, XOO2538, XOO0880, XOO1848, XOO2452, XOO0463, XOO0761, XOO0762, XOO1966, XOO0234, XOO0459, XOO0881, XOO2537, XOO0027